Reaction: (R)-(+)-Lactamide + hydroxylamine = D-Lactoylhydroxamic acid + NH4(+)
Not balanced or not checked.
Compounds:
- (R)-(+)-Lactamide (MNXM167565; chebi:182630), C3H7NO2, charge 0, SMILES C[C@@H](O)C(N)=O
- hydroxylamine (MNXM730229; chebi:15429), H3NO, charge 0, SMILES [H]ON([H])[H]
- D-Lactoylhydroxamic acid (MNXM167566; sabiorkM:24951)
- NH4(+) (MNXM729302; chebi:28938), H4N, charge 1, SMILES [H][N+]([H])([H])[H]

The same reaction in each source database:
- SABIO-RK: Hydroxylamine + D-Lactamide = NH3 + D-Lactoylhydroxamic acid

Names: amidase
EC numbers: 3.5.1.4 (amidase)
Source identifiers: SABIO-RK 10135
MetaNetX MNXR129469
